# SIRT3
Type: protein
Organism: Homo sapiens
Identifier: Q9NTG7
Protein name: NAD-dependent protein deacetylase sirtuin-3, mitochondrial

Targets:
1. SIRT3 stabilizes CYP11A1 by deacetylation at Lys149, Lys148. PMID 22585829
2. SIRT3 up-regulates IDH2 by deacetylation at Lys413. PMID 22416140
3. SIRT3 up-regulates the activity of SOD2 by deacetylation. PMID 34929314
4. SIRT3 down-regulates the activity of PDHA1 by deacetylation at Lys321. PMID 25152236